Possible mechanisms for the hypoglycemic effects of LBPs.Notes: LBPs significantly promote glucose uptake involving several signaling pathways in the liver and muscle
An evidence-based update on the pharmacological activities and possible molecular targets of Lycium barbarum polysaccharides. Jiang Cheng, et al. Drug Des Devel Ther. 2015;9:33-78. PMC4277126, Figure 8

Possible mechanisms for the hypoglycemic effects of LBPs.Notes: LBPs significantly promote glucose uptake involving several signaling pathways in the liver and muscle. LBPs increase the content of GLUT4 and promote the translocation of GLUT4 from cytosol to cell membrane, enhancing glucose uptake in Wistar rats muscle. LBPs also increase the phosphorylation of PI3K/Akt/Nrf2 and repress the activation of JNK, promoting insulin-signaling pathway and insulin-dependent glucose uptake in C57BL/6J mice liver. Furthermore, LBPs activate PI3K- and p38MAPK-mediated signaling pathway, improving insulin sensitivity in rats. Moreover, consumption of GoChi, a standardized Goji juice containing 13.6 mg/mL LBPs promotes caloric expenditure and reduces waist circumference in healthy subjects.Abbreviations: LBPs, Lycium barbarum polysaccharides; JNK, Jun N-terminal kinases; Nrf2, nuclear factor erythroid 2-related factor; PI3K, phosphatidylinositol 3-kinase; p38 MAPK, p38 mitogen activated protein kinase; GLUT4, glucose transporter type-4; IRS-1, insulin receptor substrate-1; HO-1, heme oxygenase-1; SOD, superoxide dismutase; GSK3β, glycogen synthase kinase 3β.

Text mining of the figure suggests these Homo sapiens genes: MAPK10, MAPK1, PIK3CB, PIK3CD, MAPK8, GSK3B, PIK3CG, MAPK9, SLC2A4, MAPK14, IRS1, MAPK3, MAPK11, PIK3R5, MAPK13, MAPK12, AKT3, PIK3R3, AKT2, AKT1, PIK3R4, PIK3CA, SOD1, PIK3R6, SOD2, SOD3
